Molecular pathways associated with CPPs
Choroid plexus papillomas: advances in molecular biology and understanding of tumorigenesis. Michael Safaee, et al. Neuro Oncol. 2013 Mar;15(3):255-267. PMC3578480, F2

Molecular pathways associated with CPPs. Several genes in the TRAIL pathway, along with E-cadherin, are known to be methylated in CPPs, resulting in decreased tumor necrosis factor–induced apoptosis and increased cell migration, respectively. Aberrant signaling through PDGFR and Notch3 are associated with tumor formation and growth. Mutations of TP53 and hSNF5/INI1 (SMARCB1), which plays an integral role in chromatin remodeling, have been shown to promote CPP formation, while methylation of TWIST1, an inhibitor of p53, and stratifin, a regulator of the G2 checkpoint, are also associated with CPPs.

Candidate Homo sapiens genes, from OCR of the figure and alias matching: CDH1, TWIST1, SMARCB1, NOTCH3
